# GNB1+GNG2
Organism: Homo sapiens
Identifier: complex of P59768_P62873

Regulation collected from pathway and interaction resources:
1. GABBR1+GABBR2 complex activates GNB1+GNG2 [SIGNOR; PMID 20655485]

Intercellular roles and location: intracellular